EC 1.1.1.30: 3-hydroxybutyrate dehydrogenase (BRENDA) (part 2 of 4)
Reaction: (R)-3-hydroxybutanoate + NAD+ = acetoacetate + NADH + H+
Source tissue in Bos taurus: heart [Green 1996, Klein 1996, Adam 1993, Dalton 1993, McIntyre 1988, Dubois 1986, Phelps 1981a, McIntyre 1983, Phelps 1981b, McIntyre 1978, Tan 1975, Nielsen 1973a]
Subunits in Bos taurus: tetramer (alpha4, 4 * 27000, sedimentation equilibrium) [McIntyre 1988]; tetramer (alpha4, 4 * 31000, SDS-PAGE) [McIntyre 1988]; tetramer (alpha4, 4 * 31500, SDS-PAGE) [Burnett 1985]
Molecular weight in Bos taurus: 27000 Da (alpha4, 4 * 27000, sedimentation equilibrium) [McIntyre 1988]; 31000 Da (alpha4, 4 * 31000, SDS-PAGE) [McIntyre 1988]; 31500 Da (alpha4, 4 * 31500, SDS-PAGE) [Burnett 1985]; 106000 Da (submitochondrial vesicles, radiation inactivation) [McIntyre 1983]; 119000 Da (reconstituted enzyme, radiation inactivation, irradiation leads to loss of activity and fragmentation) [McIntyre 1983]
Purification in Bos taurus: phospholipase A2 treatment, controlled-pore glass beads [McIntyre 1988]; ammonium sulfate, acid precipitation, DEAE-Sepharose, glass beads [Burnett 1985]

Protein in Ralstonia pickettii: bdh2 (Q2PEN2), bdh1 (Q2PEN3) [Takanashi 2006]; A8R3J3, bdh2 (Q2PEN2), bdh1 (Q2PEN3) (A8R3J3: T1; bdh2 (Q2PEN2): T1; bdh1 (Q2PEN3): T1) [Takanashi 2009]
Substrates and products in Ralstonia pickettii: (R)-3-hydroxybutanoate + NAD+ <=> acetoacetate + NADH + H+ [Takanashi 2006]; D-3-hydroxybutyrate + NAD+ <=> acetoacetate + NADH + H+ (BDH1 is needed to regulate the cytoplasmic redox state as well as to utilize 3-hydroxybutyrate) [Takanashi 2009]; D-3-hydroxybutyrate + NAD+ <=> acetoacetate + NADH + H+ (BDH2 is needed to regulate the cytoplasmic redox state as well as to utilize 3-hydroxybutyrate) [Takanashi 2009]; D-3-hydroxybutyrate + NAD+ <=> acetoacetate + NADH + H+ (BDH3 is specialized to utilize 3-hydroxybutyrate) [Takanashi 2009]; poly-3-hydroxybutyrate + NAD+ <=> acetoacetate + NADH + H+ [Takanashi 2009]
Cofactors in Ralstonia pickettii: NAD+ [Takanashi 2006]; NADH [Takanashi 2006]
Activators (+) in Ralstonia pickettii: BDH1 is abundant in cells grown on D-fructose, D-glucose, maltose, oxaloacetate, 2-oxoglutarate, L-alanine, L-arginine, L-methionine, poly-3-hydroxybutyrate, and nutrient broth, and poor in cells grown on pyruvate, gluconate, fumarate, L-malate, propionate, and n-butyrate [Takanashi 2009]; BDH2 is abundant in cells grown on acetate, ethanol, D-arabinose, D-ribose, oxaloacetate, 2-oxoglutarate, malaete, L-histidine, L-alanine, L-arginine, L-methionine, and poly-3-hydroxybutyrate, and scant in cells grown on pyruvate, n-butyrate, and oleate [Takanashi 2009]; BDH3 is produced only in cells grown on 3-hydroxybutyrate or poly-3-hydroxybutyrate as a carbon source. Expression of bdh3 may be coordinately regulated with a gene encoding putative 3-hydroxybutyrate permease [Takanashi 2009]
Inhibitors (-) in Ralstonia pickettii: Diamide [Takanashi 2009]
KM in Ralstonia pickettii: 0.1 mM for NAD+ (30°C) [Takanashi 2006]; 0.24 mM for NADH (30°C) [Takanashi 2006]; 0.31 mM for NAD+ (30°C) [Takanashi 2006]; 0.32 mM for NADH (30°C) [Takanashi 2006]; 0.34 mM for (R)-3-hydroxybutanoate (30°C) [Takanashi 2006]; 0.49 mM for (R)-3-hydroxybutanoate (30°C) [Takanashi 2006]; 1.1 mM for acetoacetate (30°C) [Takanashi 2006]; 1.3 mM for acetoacetate (30°C) [Takanashi 2006]; 0.064 mM for NAD+ [Takanashi 2009]; 0.1 mM for NAD+ [Takanashi 2009]; 0.24 mM for NADH [Takanashi 2009]; 0.25 mM for acetoacetate [Takanashi 2009]; 0.31 mM for NAD+ [Takanashi 2009]; 0.32 mM for NADH [Takanashi 2009]; 0.34 mM for D-3-hydroxybutyrate [Takanashi 2009]; 0.49 mM for D-3-hydroxybutyrate [Takanashi 2009]; 0.5 mM for D-3-hydroxybutyrate [Takanashi 2009]; 1.1 mM for NADH [Takanashi 2009]; 1.1 mM for acetoacetate [Takanashi 2009]; 1.3 mM for acetoacetate [Takanashi 2009]
kcat in Ralstonia pickettii: 58 s-1 for NADH (30°C) [Takanashi 2006]; 87 s-1 for NAD+ (30°C) [Takanashi 2006]; 100 s-1 for acetoacetate (30°C) [Takanashi 2006]; 110 s-1 for acetoacetate (30°C) [Takanashi 2006]; 180 s-1 for (R)-3-hydroxybutanoate (30°C) [Takanashi 2006]; 280 s-1 for NADH (30°C) [Takanashi 2006]; 310 s-1 for (R)-3-hydroxybutanoate (30°C) [Takanashi 2006]; 340 s-1 for NAD+ (30°C) [Takanashi 2006]; 58 s-1 for NADH [Takanashi 2009]; 87 s-1 for NAD+ [Takanashi 2009]; 100 s-1 for acetoacetate [Takanashi 2009]; 110 s-1 for acetoacetate [Takanashi 2009]; 150 s-1 for acetoacetate [Takanashi 2009]; 180 s-1 for D-3-hydroxybutyrate [Takanashi 2009]; 280 s-1 for NADH [Takanashi 2009]; 310 s-1 for D-3-hydroxybutyrate [Takanashi 2009]; 340 s-1 for NAD+ [Takanashi 2009]; 360 s-1 for NAD+ [Takanashi 2009]; 500 s-1 for D-3-hydroxybutyrate [Takanashi 2009]; 740 s-1 for NADH [Takanashi 2009]
Specific activity in Ralstonia pickettii: 85 µmol/min/mg [Takanashi 2006]; 180 µmol/min/mg [Takanashi 2006]; 360 µmol/min/mg (recombinant enzyme) [Takanashi 2006]; 450 µmol/min/mg (recombinant enzyme) [Takanashi 2006]; 1200 µmol/min/mg (purified BDH3) [Takanashi 2009]
Variants in Ralstonia pickettii: the bdh1 mutant lags behind the wild-type in growth rates when the cells are cultured with 3-hydroxybutyrate, citrate, succinate, or nutrient broth. A test of sensitivity to diamide as an oxidative stress reveals that the lack of BDH1 causes a decline in the capacity to neutralize the stress [Takanashi 2009]; the bdh2 mutant lags behind the wild-type in growth rates when the cells are cultured with 3-hydroxybutyrate, citrate, succinate, or nutrient broth. A test of sensitivity to diamide as an oxidative stress reveals that the lack of BDH2 causes a decline in the capacity to neutralize the stress [Takanashi 2009]
Subunits in Ralstonia pickettii: tetramer (4 * 31000, SDS-PAGE) [Takanashi 2006]; x * 28000, SDS-PAGE, BDH3 [Takanashi 2009]
Molecular weight in Ralstonia pickettii: 31000 Da (4 * 31000, SDS-PAGE) [Takanashi 2006]; 110000 Da (gel filtration) [Takanashi 2006]; 28000 Da (x * 28000, SDS-PAGE, BDH3) [Takanashi 2009]
pH optimum in Ralstonia pickettii: 5 (reduction) [Takanashi 2006]; 6.5 (reduction) [Takanashi 2006]; 7.5 (oxidation) [Takanashi 2006]; 9 (oxidation) [Takanashi 2006]
pH range in Ralstonia pickettii: 6.5-8.5 (optimal pH of BDH3 is 8.5 in the oxidation reaction and 6.5 in the reduction reaction) [Takanashi 2009]
Storage in Ralstonia pickettii: -20°C, 20 mM phosphate buffer, pH 7.0, 20% glycerol [Takanashi 2009]
Cloning in Ralstonia pickettii: expression in Escherichia coli [Takanashi 2006]; BDH3 expressed in Escherichia coli BLR (DE3)/pLysS harboring pETT13 [Takanashi 2009]
Purification in Ralstonia pickettii: BDH3 partially purified from bdh2 mutant by three steps of column chromatography. Gene product of bdh3 expressed in Escherichia coli purified with 100% yield by two steps of column chromatography [Takanashi 2009]
Names used in Ralstonia pickettii: BDH1 [Takanashi 2006, Takanashi 2009]; BDH2 [Takanashi 2006, Takanashi 2009]; D-(-)-3-hydroxybutyrate dehydrogenase [Takanashi 2006]; BDH3 [Takanashi 2009]

Protein in Jaculus orientalis: studied in [Kabine 2003, Mountassif 2006, Mountassif 2007, Mountassif 2008]
Natural substrates and products in Jaculus orientalis: (R)-3-hydroxybutyrate + NAD+ <=> acetoacetate + NADH + H+ (during hibernation, the enzyme is responsible for bioconvertion of high amounts of ketone bodies, i.e. acetoacetate and (R)-3-hydroxybutyrate, in the liver for usage as energetic fuel) [Kabine 2003]; enzyme activity is differently regulated in liver and brain at euthermic, prehibernating,and hibernating state [Kabine 2003]; (R)-3-hydroxybutanoate + NAD+ -> acetoacetate + NADH [Mountassif 2007]; a ketone body converting enzyme in mitochondria in liver jerboa, enzyme expression, activity and metabolism at different physiological states, overview [Mountassif 2007]; (R)-3-hydroxybutanoate + NAD+ <=> acetoacetate + NADH [Mountassif 2008]
Substrates and products in Jaculus orientalis: (R)-3-hydroxybutyrate + NAD+ <=> acetoacetate + NADH + H+ [Kabine 2003]; (R)-2-hydroxybutanoate + NAD+ -> acetoacetate + NADH (isoenzyme from heavy mitochondria and isoenzyme from light mitochondria show no significant difference in activity) [Mountassif 2006]; (R)-3-hydroxybutanoate + NAD+ -> acetoacetate + NADH [Mountassif 2006]; 4-hydroxybutanoate + NAD+ -> acetoacetate + NADH (isoenzyme from heavy mitochondria shows 40% lower activity than enzyme fromlight mitochondria) [Mountassif 2006]
Cofactors in Jaculus orientalis: NAD+ [Kabine 2003, Mountassif 2006, Mountassif 2007, Mountassif 2008]; NADH [Kabine 2003]
Inhibitors (-) in Jaculus orientalis: NEM [Mountassif 2006]; Phenylglyoxal [Mountassif 2006]; 2,4-Dichlorophenoxyacetic acid (inhibits the enzyme, in vivo treatment of the animals with 2,4-dichlorophenoxyacetic acid leads to strong decrease of triglycerides level and HDL cholesterol and an increase in GOT level and LDL cholesterol, and necrosis of seminiferous tubules cells in testis, hyperplasia of hepatocytes in liver and presence of multinucleated giant cells in brain, overview) [Mountassif 2008]
Ki in Jaculus orientalis: 3.38 mM for 2,4-Dichlorophenoxyacetic acid (pH 8.0, 25°C, versus NAD+) [Mountassif 2008]; 5.74 mM for 2,4-Dichlorophenoxyacetic acid (pH 8.0, 25°C, versus (R)-3-hydroxybutanoate) [Mountassif 2008]
KM in Jaculus orientalis: dissociation constants for the cofactors and reaction kinetics at different physiological states in liver and brain [Kabine 2003]; 0.058 mM for NADH (euthermic state, brain) [Kabine 2003]; 0.074 mM for NADH (euthermic state, liver) [Kabine 2003]; 0.146 mM for acetoacetate (euthermic state, brain) [Kabine 2003]; 0.15 mM for acetoacetate (euthermic state, liver) [Kabine 2003]; 0.238 mM for NAD+ (euthermic state, liver) [Kabine 2003]; 0.633 mM for (R)-3-hydroxybutyrate (euthermic state, liver) [Kabine 2003]; 1.187 mM for NAD+ (euthermic state, brain) [Kabine 2003]; 2 mM for (R)-3-hydroxybutyrate (euthermic state, brain) [Kabine 2003]; 0.21 mM for NAD+ (isoenzyme from heavy mitochondria) [Mountassif 2006]; 0.39 mM for NAD+ (isoenzyme from light mitochondria) [Mountassif 2006]; 1.6 mM for (R)-3-hydroxybutanoate (isoenzyme from heavy mitochondria) [Mountassif 2006]; 3.36 mM for (R)-3-hydroxybutanoate (isoenzyme from light mitochondria) [Mountassif 2006]; 0.21 mM for NAD+ (pH 8.0, 25°C) [Mountassif 2008]; 1.6 mM for (R)-3-hydroxybutanoate (pH 8.0, 25°C) [Mountassif 2008]
Localisation in Jaculus orientalis: membrane [Kabine 2003]; mitochondrion [Kabine 2003, Mountassif 2008]; mitochondrion (beta-hydroxybutyrate dehydrogenase from heavy and light mitochondria are isoforms) [Mountassif 2006]; mitochondrion (light and heavy mitochondria, enzyme expression and activity is increased in heavy mitochondria in hibernating state, overview) [Mountassif 2007]
Source tissue in Jaculus orientalis: brain [Kabine 2003, Mountassif 2008]; liver (high activity) [Kabine 2003]; during the cold adaptation process, the prehibernating stage, the enzyme activity is decreased compared to euthermic state, in the hibernation state, the rate of acetoacetate reduction is increased in liver, while the oxidation of D-beta-hydroxybutyrate is increased in brain [Kabine 2003]; liver [Mountassif 2006, Mountassif 2008]; the physiological states of the organism, i.e. euthermic, prehibernating, and hibernating, vary between in terms of ketone bodies, glucose and lipid levels, the enzyme might lead an important conformational change depending on the state, overview, enzyme expression is increased in hibernating state [Mountassif 2007]
pH optimum in Jaculus orientalis: 7.4 (assay at) [Kabine 2003]; 8 (isoenzyme from heavy and light mitochondria) [Mountassif 2006]; 8 (assay at) [Mountassif 2007, Mountassif 2008]
Temperature optimum in Jaculus orientalis: 37 °C (assay at) [Kabine 2003]; 35 °C (isoenzyme from heavy mitochondria) [Mountassif 2006]; 40 °C (isoenzyme from light mitochondria) [Mountassif 2006]; 35 °C (for heavy mitochondria) [Mountassif 2007]; 40 °C (for light mitochondria at euthermic state) [Mountassif 2007]; 25 °C (assay at) [Mountassif 2008]
Temperature range in Jaculus orientalis: 9-37 °C [Kabine 2003]
Names used in Jaculus orientalis: BDH [Kabine 2003, Mountassif 2006, Mountassif 2007, Mountassif 2008]; D-beta-hydroxybutyrate dehydrogenase [Kabine 2003]; D-3-hydroxybutyrate dehydrogenase [Mountassif 2007, Mountassif 2008]

Protein in Rattus norvegicus: studied in [Adam 1993, Dutra 1993, Bailly 1991, McIntyre 1988, Cortese 1987, MacGill 1984, Miyahara 1981, Tucker 1979, Tan 1975]
Natural substrates and products in Rattus norvegicus: (R)-3-hydroxybutanoate + NAD+ <=> acetoacetate + NADH [Adam 1993, Dutra 1993, Bailly 1991, McIntyre 1988, Cortese 1987, MacGill 1984, Miyahara 1981, Tucker 1979, Tan 1975]
Substrates and products in Rattus norvegicus: (R)-3-hydroxybutanoate + NAD+ <=> acetoacetate + NADH + H+ [McIntyre 1988, Tucker 1979]
Cofactors in Rattus norvegicus: NAD+ [Adam 1993, Dutra 1993, Bailly 1991, McIntyre 1988, Cortese 1987, MacGill 1984, Miyahara 1981, Tucker 1979, Tan 1975]
Activators (+) in Rattus norvegicus: phosphatidylcholine [Adam 1993, Dutra 1993, Bailly 1991, McIntyre 1988, MacGill 1984, Miyahara 1981, Tucker 1979, Tan 1975]; phosphatidylcholine (state of phosphatidylcholine determines nature of activation, noncooperative for soluble phosphatidylcholine, cooperative for bilayer phosphatidylcholine) [Cortese 1987]
Inhibitors (-) in Rattus norvegicus: methylmalonate (brain 3-hydroxybutyrate dehydrogenase, 0.5 mM 69% inhibition, 0.75 mM 83%, 1 mM 87%, 1.5 mM 3-hydroxybutyrate, liver 3-hydroxybutyrate dehydrogenase, 0.1 mM 37% inhibition, 0.25 mM 41%, 0.5 mM 45%, 1 mM 3-hydroxybutyrate, competitive inhibition) [Dutra 1993]; bromomalonate [Tan 1975]; chloromalonate [Tan 1975]; Hydroxymalonate [Tan 1975]; malonate [Tan 1975]; mesoxalate [Tan 1975]; methylmalonate [Tan 1975]
KM in Rattus norvegicus: 0.24 mM for NAD+ (liver 3-hydroxybutyrate dehydrogenase) [McIntyre 1988]; 1.32 mM for (R)-3-hydroxybutanoate (liver 3-hydroxybutyrate dehydrogenase) [McIntyre 1988]; 0.014 mM for NADH (liver, soluble enzyme) [Tucker 1979]; 0.029 mM for NADH (heart, soluble enzyme) [Tucker 1979]; 0.067 mM for NAD+ (heart, soluble enzyme) [Tucker 1979]; 0.071 mM for NAD+ (liver, soluble enzyme) [Tucker 1979]; 0.149 mM for acetoacetate (liver, soluble enzyme) [Tucker 1979]; 0.312 mM for acetoacetate (heart, soluble enzyme) [Tucker 1979]; 0.866 mM for (R)-3-hydroxybutanoate (liver, soluble enzyme) [Tucker 1979]; 0.866 mM for (R)-3-hydroxybutanoate (liver-soluble enzyme, at pH 8.1 and 30°C) [Tucker 1979]; 1.586 mM for (R)-3-hydroxybutanoate (heart, soluble enzyme) [Tucker 1979]; 1.586 mM for (R)-3-hydroxybutanoate (heart-soluble enzyme, at pH 8.1 and 30°C) [Tucker 1979]
Specific activity in Rattus norvegicus: 2.7 µmol/min/mg (submitochondrial vesicles) [Adam 1993]; 41 µmol/min/mg (purified enzyme, reconstituted with mitochondrial phospholipids) [Adam 1993]; 0.36 µmol/min/mg (liver 3-hydroxybutyrate dehydrogenase, mitochondrial extracts) [Dutra 1993]; 1.26 µmol/min/mg (brain 3-hydroxybutyrate dehydrogenase, mitochondrial extracts) [Dutra 1993]; 0.038 µmol/min/mg (brain 3-hydroxybutyrate dehydrogenase, mitochondrial extracts) [Bailly 1991]; 0.07 µmol/min/mg (heart 3-hydroxybutyrate dehydrogenase, mitochondrial extracts) [Bailly 1991]; 0.07 µmol/min/mg (kidney 3-hydroxybutyrate dehydrogenase, mitochondrial extracts) [Bailly 1991]; 0.36 µmol/min/mg [Bailly 1991]; 91 µmol/min/mg (liver 3-hydroxybutyrate dehydrogenase, reconstituted with mitochondrial phospholipids) [McIntyre 1988]; 0.0018 mM/min/g wet weight [MacGill 1984]; 1.15 µmol/min/mg (liver 3-hydroxybutyrate dehydrogenase, reconstituted with microsomal membranes) [Miyahara 1981]; 1.275 µmol/min/mg (liver 3-hydroxybutyrate dehydrogenase, reconstituted with mitochondrial inner membranes) [Miyahara 1981]
Localisation in Rattus norvegicus: mitochondrion [Adam 1993, Dutra 1993, McIntyre 1988, Cortese 1987, MacGill 1984]; mitochondrion (located on the matrix face of the inner membrane) [Miyahara 1981]
Source tissue in Rattus norvegicus: heart [Adam 1993, Bailly 1991, McIntyre 1988, Tucker 1979, Tan 1975]; liver [Adam 1993, Dutra 1993, Bailly 1991, McIntyre 1988, Miyahara 1981, Tucker 1979]; brain [Dutra 1993, Bailly 1991]; kidney [Bailly 1991]; stomach (gastric glandular mucosa) [MacGill 1984]
Subunits in Rattus norvegicus: tetramer (alpha4, 4 * 27000, sedimentation equilibrium) [McIntyre 1988]; tetramer (alpha4, 4 * 31000, SDS-PAGE) [McIntyre 1988]
Molecular weight in Rattus norvegicus: 27000 Da (alpha4, 4 * 27000, sedimentation equilibrium) [McIntyre 1988]; 31000 Da (alpha4, 4 * 31000, SDS-PAGE) [McIntyre 1988]
Purification in Rattus norvegicus: phospholipase A2 treatment, controlled-pore glass beads [McIntyre 1988]

Protein in Pseudomonas putida: bdhA (Q9AE70) [Feller 2006, Paithankar 2007]
Natural substrates and products in Pseudomonas putida: (R)-3-hydroxybutanoate + NAD+ <=> acetoacetate + NADH [Paithankar 2007]
Substrates and products in Pseudomonas putida: (R)-3-hydroxybutanoate + NAD+ <=> acetoacetate + NADH + H+ [Feller 2006, Paithankar 2007]; (R)-3-hydroxybutanoate + NAD+ <=> acetoacetate + NADH (model of the binding mode of the substrate D-3-hydroxybutyrate, Gln193 is the only residue of the substrate-binding loop that interacts directly with the substrate, NAD+ binding increases the flexibility of the substrate-binding loop and shifts the equilibrium between the open and closed forms towards the closed form, overview) [Paithankar 2007]
Cofactors in Pseudomonas putida: NAD+ [Feller 2006, Paithankar 2007]; NAD+ (the substrate-binding loop, residues 187-210, is partially disordered in several subunits, in both the presence and absence of NAD+, closed conformation in the complex structure with NAD+, interactions of Val185, Thr187 and Leu189 with the cosubstrate induced the conformational change from open to closed, NAD+ binding increases the flexibility of the substrate-binding loop and shifts the equilibrium between the open and closed forms towards the closed form) [Paithankar 2007]; NADH [Paithankar 2007]
KM in Pseudomonas putida: 0.18 mM for NAD+ (23°C, pH 8.0, wild-type enzyme) [Feller 2006]; 0.27 mM for NAD+ (23°C, pH 8.0, mutant enzyme Q193A) [Feller 2006]; 0.28 mM for NAD+ (23°C, pH 8.0, mutant enzyme H141A) [Feller 2006]; 0.38 mM for NAD+ (23°C, pH 8.0, mutant enzyme K149R) [Feller 2006]; 0.51 mM for NAD+ (23°C, pH 8.0, mutant enzyme Q91A) [Feller 2006]; 1.5 mM for (R)-3-hydroxybutanoate (23°C, pH 8.0, wild-type enzyme) [Feller 2006]; 35 mM for (R)-3-hydroxybutanoate (23°C, pH 8.0, mutant enzyme H141A) [Feller 2006]; 78 mM for (R)-3-hydroxybutanoate (23°C, pH 8.0, mutant enzyme K149R) [Feller 2006]; 96 mM for (R)-3-hydroxybutanoate (23°C, pH 8.0, mutant enzyme Q193A) [Feller 2006]; 131 mM for (R)-3-hydroxybutanoate (23°C, pH 8.0, mutant enzyme Q91A) [Feller 2006]; 0.6 mM for (R)-3-hydroxybutanoate (wild type enzyme) [Paithankar 2007]; 4 mM for (R)-3-hydroxybutanoate (mutant enzyme H141A) [Paithankar 2007]; 51 mM for (R)-3-hydroxybutanoate (mutant enzyme Q91A) [Paithankar 2007]; 70 mM for (R)-3-hydroxybutanoate (mutant enzyme Q133A) [Paithankar 2007]
kcat in Pseudomonas putida: 167 s-1 for (R)-3-hydroxybutanoate (23°C, pH 8.0, mutant enzyme H141A) [Feller 2006]; 333 s-1 for (R)-3-hydroxybutanoate (23°C, pH 8.0, mutant enzyme Q193A) [Feller 2006]; 404 s-1 for (R)-3-hydroxybutanoate (23°C, pH 8.0, mutant enzyme K149R) [Feller 2006]; 1382 s-1 for (R)-3-hydroxybutanoate (23°C, pH 8.0, wild-type enzyme) [Feller 2006]; 1390 s-1 for (R)-3-hydroxybutanoate (23°C, pH 8.0, mutant enzyme Q91A) [Feller 2006]; 13 s-1 for (R)-3-hydroxybutanoate (mutant enzyme H141A) [Paithankar 2007]; 215 s-1 for (R)-3-hydroxybutanoate (mutant enzyme Q133A) [Paithankar 2007]; 411 s-1 for (R)-3-hydroxybutanoate (mutant enzyme Q91A) [Paithankar 2007]; 432 s-1 for (R)-3-hydroxybutanoate (wild type enzyme) [Paithankar 2007]
Variants in Pseudomonas putida: H141A (kcat/KM for (R)-3-hydroxybutanoate is 184.2fold lower than wild-type value, kcat/Km for NAD+ is 12.9fold lower than wild-type enzyme) [Feller 2006]; K149A (inactive mutant enzyme) [Feller 2006]; K149R (kcat/KM for (R)-3-hydroxybutanoate is 184.2fold lower than wild-type value, kcat/Km for NAD+ is 7.2fold lower than wild-type enzyme) [Feller 2006]; Q193A (kcat/KM for (R)-3-hydroxybutanoate is 307fold lower than wild-type value, kcat/Km for NAD+ is 6.2fold lower than wild-type enzyme) [Feller 2006]; Q91A (kcat/KM for (R)-3-hydroxybutanoate is 83.7fold lower than wild-type value, kcat/Km for NAD+ is 2.8fold lower than wild-type enzyme) [Feller 2006]; H141A (strongly decreased activity) [Paithankar 2007]; L149A (inactive) [Paithankar 2007]; Q133A (decreased activity) [Paithankar 2007]; Q91A (decreased activity) [Paithankar 2007]
Subunits in Pseudomonas putida: tetramer (x-ray crystallography) [Paithankar 2007]
Crystal structure in Pseudomonas putida: hanging drop vapour diffusion method with 17-20% polyethylene glycol 1500, 0.1 M Tris-HCl, pH 7.1, 0.2 mM CaCl2 and 10 mM acetoacetate [Paithankar 2007]; recombinant enzyme, hanging drop vapor diffusion method, 0.003 ml of HBDH, 10 mg/ml, is mixed with an equal volume of crystallization buffer containing 17-20% PEG 1500, 0.1 M Tris-HCl, pH 7.1, 0.2 mM CaCl2, and 10 mM acetoacetate, room temperature/22°C, three different crystal forms, X-ray diffraction structure determination and analysis at resolutions between 1.9 and 2.1 A [Paithankar 2007]
Cloning in Pseudomonas putida: expression in Escherichia coli [Feller 2006]; enzyme expression in Escherichia coli strain XL-1 Blue [Paithankar 2007]; expressed in Escherichia coli XL1-Blue cells [Paithankar 2007]
Purification in Pseudomonas putida: charge-controlled hydrophobic chromatography and Sephadex G-100 gel filtration [Paithankar 2007]
Names used in Pseudomonas putida: D-3-hydroxybutyrate dehydrogenase [Paithankar 2007]; HBDH [Paithankar 2007]; the enzyme belongs to the family of short-chain dehydrogenases/reductases [Paithankar 2007]

Protein in Zoogloea ramigera I-16-M: studied in [Nakada T.; Fukui 1981]
Natural substrates and products in Zoogloea ramigera I-16-M: (R)-3-hydroxybutanoate + NAD+ <=> acetoacetate + NADH [Nakada T.; Fukui 1981]
Substrates and products in Zoogloea ramigera I-16-M: (R)-3-hydroxybutanoate + NAD+ <=> acetoacetate + NADH + H+ [Nakada T.; Fukui 1981]
Cofactors in Zoogloea ramigera I-16-M: NAD+ [Nakada T.; Fukui 1981]
Metals and ions in Zoogloea ramigera I-16-M: Ca2+ (10 mM 20% increase in activity) [Nakada T.; Fukui 1981]; Mg2+ (10 mM 41% increase in activity) [Nakada T.; Fukui 1981]
Activators (+) in Zoogloea ramigera I-16-M: 2-mercaptoethanol (10 mM, 41% increase) [Nakada T.; Fukui 1981]; dithiothreitol (10 mM, 31% increase) [Nakada T.; Fukui 1981]; EDTA (0.5 mM, 21% increase) [Nakada T.; Fukui 1981]; KCN (0.1 mM, 37% increase) [Nakada T.; Fukui 1981]; phosphatidylcholine [Nakada T.; Fukui 1981]; reduced glutathione (10 mM, 38% increase) [Nakada T.; Fukui 1981]
Inhibitors (-) in Zoogloea ramigera I-16-M: 2-Hydroxybutyrate (10 mM, 57% inhibition) [Nakada T.; Fukui 1981]; 2-oxobutyrate (10 mM, 29% inhibition) [Nakada T.; Fukui 1981]; 5,5'-dithiobis(2-nitrobenzoic acid) (0.15 mM, 63% inhibition) [Nakada T.; Fukui 1981]; acetoacetate (inhibition above 1 mM, 2 mM, 89% inhibition) [Nakada T.; Fukui 1981]; acetoacetyl-CoA (1 mM, 29% inhibition) [Nakada T.; Fukui 1981]; acetyl-CoA (1 mM, 82% inhibition) [Nakada T.; Fukui 1981]; Butyrate (10 mM, 20% inhibition) [Nakada T.; Fukui 1981]; crotonate (10 mM, 20% inhibition) [Nakada T.; Fukui 1981]; CuSO4 (1 mM, 81% inhibition) [Nakada T.; Fukui 1981]; HgCl2 (0.1 mM, 100% inhibition) [Nakada T.; Fukui 1981]; L-3-hydroxybutyrate (5 mM, 73% inhibition) [Nakada T.; Fukui 1981]; malonate (10 mM, 66% inhibition, oxidation) [Nakada T.; Fukui 1981]; MnCl2 (1 mM, 50% inhibition) [Nakada T.; Fukui 1981]; NADH (0.15 mM, 48% inhibition) [Nakada T.; Fukui 1981]; p-chloromercuribenzoate (0.1 mM, 100% inhibition) [Nakada T.; Fukui 1981]; pyruvate (4 mM, 5% inhibition) [Nakada T.; Fukui 1981]; succinate (10 mM, 12% inhibition) [Nakada T.; Fukui 1981]
KM in Zoogloea ramigera I-16-M: 0.015 mM for NADH [Nakada T.; Fukui 1981]; 0.057 mM for NAD+ [Nakada T.; Fukui 1981]; 0.15 mM for acetoacetate [Nakada T.; Fukui 1981]; 0.32 mM for (R)-3-hydroxybutanoate [Nakada T.; Fukui 1981]
Specific activity in Zoogloea ramigera I-16-M: 123 µmol/min/mg [Nakada T.; Fukui 1981]
Subunits in Zoogloea ramigera I-16-M: tetramer (alpha4, 4 * 28000, SDS-PAGE) [Nakada T.; Fukui 1981]
Molecular weight in Zoogloea ramigera I-16-M: 28000 Da (alpha4, 4 * 28000, SDS-PAGE) [Nakada T.; Fukui 1981]; 112000 Da (gel filtration) [Nakada T.; Fukui 1981]
pH optimum in Zoogloea ramigera I-16-M: 8 (oxidation of beta-hydroxybutyrate) [Nakada T.; Fukui 1981]
pH range in Zoogloea ramigera I-16-M: 5.5-7.5 (acetoacetate reduction) [Nakada T.; Fukui 1981]
Storage in Zoogloea ramigera I-16-M: -20°C, 1 mg enzyme/ml, 0.2 mM potassium phosphate pH 8.0, 10% glycerol, 10 mM 2-mercaptoethanol, 6 months, 0% inactivation, 0°C, 0.1 mg enzyme/ml, 1 day, 50% inactivation [Nakada T.; Fukui 1981]
Purification in Zoogloea ramigera I-16-M: ammonium sulfate, DEAE-Sepharose, 60°C, 10 min, hydroxylapatite, octyl-Sepharose, Sephadex G-200, DEAE-Sepharose [Nakada T.; Fukui 1981]

References:
[Green 1996] Green, D.; Marks, a.R.; Fleischer, S.; McIntyre, J.O. Wild type and mutant human heart (R)-3-hydroxybutyrate dehydrogenase expressed in insect cells (1996), Biochemistry, 35, 8158-8165.
[Klein 1996] Klein, K.; Rudy, B.; McIntyre, J.O.; Fleischer, S.; Trommer, W.E. Specific interaction of(R)-3-hydroxybutyrate dehydrogenase with membrane phosphatidylcholine as studied by ESR spectroscopy in oriented phospholipid multilayers: coenzyme binding enhances the interaction with phosphatidylcholine (1996), Biochemistry, 35, 3044-3049.
[Adam 1993] Adam, Pascal; Duncan, T.M.; McIntyre, J.O.; Carter, C.E.; Fu, C.; Melin, M.; Latruffe, N.; Fleischer, S. Monoclonal antibodies for structure-function studies of (R)-3-hydroxybutyrate dehydrogenase, a lipid-dependent membrane-bound enzyme (1993), Biochem. J., 292, 863-872.
[Dalton 1993] Dalton, L.A.; McIntyre, J.O.; Fleischer, S. Effect of selective thiol-group derivatization on enzyme kinetics of (R)3-hydroxybutyrate dehydrogenase (1993), Biochem. J., 296, 563-569.
[Dutra 1993] Dutra, J.C.; Dutra-Filho, C.S.; Cardozo, S.E.C.; Wannmacher, C.M.D.; Sarkis, J.J.F.; Wajner, M. Inhibition of succinate dehydrogenase and beta-hydroxybutyrate dehydrogenase activities by methylmalonate in brain and liver of developing rats (1993), J. Inherit. Metab. Dis., 16, 147-153.
[Bailly 1991] Bailly, A.; Lone, Y.C.; Latruffe, N. Post-transcriptional analysis of rat mitochondrial D-3-hydroxybutyrate dehydrogenase control through development and physiological stages (1991), Biol. Cell., 73, 121-129.
[McIntyre 1988] McIntyre, J.O.; Latruffe, N.; Brenner, S.C.; Fleischer, S. Comparison of 3-hydroxybutyrate dehydrogenase from bovine heart and rat liver mitochondria (1988), Arch. Biochem. Biophys., 262, 85-98.
[Cortese 1987] Cortese, J.D.; Fleischer, S. Noncooperative vs. cooperative reactivation of D-beta-hydroxybutyrate dehydrogenase: multiple equilibria for lecithin binding are determined by the physical state (soluble vs. bilayer) and composition of the phospholipids (1987), Biochemistry, 26, 5283-5293.
[Dubois 1986] Dubois, H.; Fritsche, T.M.; Trommer, W.E.; McIntyre, J.O.; Fleischer, S. Cyanylation of 3-hydroxybutyrate dehydrogenase (1986), Biol. Chem. Hoppe-Seyler, 367, 343-353.
[Burnett 1985] Burnett, B.K.; Khorana, H.G. A rapid and efficient procedure for the purification of mitochondrial beta-hydroxybutyrate dehydrogenase (1985), Biochim. Biophys. Acta, 815, 51-56.
[Phelps 1981a] Phelps, D.C.; Hatefi, Y. Inhibition of D(-)-beta-hydroxybutyrate dehydrogenase by butanedione, phenylglyoxal, and diethyl pyrocarbonate (1981), Biochemistry, 20, 459-463.
[MacGill 1984] MacGill, A.K.; Anderson, N.G.; Trotman, C.N.A.; Carrington, J.M.; Hanson, P.J. D-3-Hydroxybutyrate dehydrogenase and metabolism of ketone bodies by rat stomach (1984), Biochem. Soc. Trans., 607, 788.
[McIntyre 1983] McIntyre, J.O.; Churchill, P.; Maurer, A.; Berenski, C.J.; Jung, C.Y.; Fleischer, S. Target size of D-beta-hydroxybutyrate dehydrogenase (1983), J. Biol. Chem., 258, 953-959.
[Miyahara 1981] Miyahara, M.; Utsumi, K.; Deamer, D.W. Selective interaction of D-beta-hydroxybutyrate dehydrogenase with intracellular membranes (1981), Biochim. Biophys. Acta, 641, 222-231.
[Nakada T.; Fukui 1981] Nakada T.; Fukui, T.; Saito, T.; Miki, K.; Oji, C.; Matsuda, S.; Ushijima, A.; Tomita, K. Purification and properties of D-beta-hydroxybutyrate dehydrogenase from Zoogloea ramiger I-16-M (1981), J. Biochem., 89, 625-635.
[Phelps 1981b] Phelps, D.C.; Hatefi, Y. Inhibition of D(-)-beta-hydroxybutyrate dehydrogenase by modifiers of disulfides, thiols, and vicinal dithiols (1981), Biochemistry, 20, 453-458.
[Tucker 1979] Tucker, G.A.; Dawson, A.P. The kinetics of rat liver and heart mitochondria beta-hydroxybutyrate dehydrogenase (1979), Biochem. J., 179, 579-581.
[McIntyre 1978] McIntyre, J.O.; Bock, H.G.O.; Fleischer, S. The orientation of D-beta-hydroxybutyrate dehydrogenase in the mitochondrial inner membrane (1978), Biochim. Biophys. Acta, 513, 255-267.
[Tan 1975] Tan, A.W.H.; Smith, C.M.; Aogaichi, T.; Plaut, G.W.E. Inhibition of D(-)-3-hydroxybutyrate dehydrogenase by malonate analoges (1975), Arch. Biochem. Biophys., 166, 164-173.
[Nielsen 1973a] Nielsen, N.C.; Fleischer, S. Mitochondrial D-beta-hydroxybutyrate dehydrogenase. III. Isolation and characterization (1973), J. Biol. Chem., 248, 2549-2555.
[Kabine 2003] Kabine, M.; El Kebbaj, M.S.; Hafiani, A.; Latruffe, N.; Cherkaoui-Malki, M. Hibernation impact on the catalytic activities of the mitochondrial D-3-hydroxybutyrate dehydrogenase in liver and brain tissues of jerboa (Jaculus orientalis) (2003), BMC Biochem., 4, 11.
[Feller 2006] Feller, C.; Guenther, R.; Hofmann, H.J.; Grunow, M. Molecular basis of substrate recognition in D-3-hydroxybutyrate dehydrogenase from Pseudomonas putida (2006), ChemBioChem, 7, 1410-1418.
[Mountassif 2006] Mountassif, D.; Kabine, M.; Latruffe, N.; El Kebbaj, M.S. Characterization of two D-b-hydroxybutyrate dehydrogenase populations in heavy and light mitochondria from jerboa (Jaculus orientalis) liver (2006), Comp. Biochem. Physiol. B, 143B, 285-293.
[Takanashi 2006] Takanashi, M.; Saito, T. Characterization of two 3-hydroxybutyrate dehydrogenases in poly(3-hydroxybutyrate)-degradable bacterium, Ralstonia pickettii T1 (2006), J. Biosci. Bioeng., 101, 501-507.
[Paithankar 2007] Paithankar, K.S.; Feller, C.; Kuettner, E.B.; Keim, A.; Grunow, M.; Sträter, N. Cosubstrate-induced dynamics of D-3-hydroxybutyrate dehydrogenase from Pseudomonas putida (2007), FEBS J., 274, 5767-5779.
[Mountassif 2007] Mountassif, D.; Kabine, M.; Latruffe, N.; El Kebbaj, M.S. Prehibernation and hibernation effects on the D-3-hydroxybutyrate dehydrogenase of the heavy and light mitochondria from liver jerboa (Jaculus orientalis) and related metabolism (2007), Biochimie, 89, 1019-1028.
[Mountassif 2008] Mountassif, D.; Kabine, M.; Karima Mounchi, K.M.; Mounaji, K.; Latruffe, N.; El Kebbaj, M.S. Biochemical and histological alterations of cellular metabolism from jerboa (Jaculus orientalis) by 2,4-dichlorophenoxyacetic acid: Effects on D-3-hydroxybutyrate dehydrogenase (2008), Pestic. Biochem. Physiol., 90, 87-96.
[Takanashi 2009] Takanashi, M.; Shiraki, M.; Saito, T. Characterization of a novel 3-hydroxybutyrate dehydrogenase from Ralstonia pickettii T1 (2009), Antonie van Leeuwenhoek, 95, 249-262.